MRPL48: innate immunity interactions
Curated in InnateDB. Organism: Homo sapiens.

- RNF2 (RING1B) physically associates with MRPL48 (physical association). coimmunoprecipitation, epithelial cell, prostate gland, PMID 24457600